# [methyl-Co(III) glycine betaine-specific corrinoid protein]---tetrahydrofolate methyltransferase
EC 2.1.1.378
Class: Transferases > Transferring one-carbon groups > Methyltransferases
Systematic name: [methyl-Co(III) glycine betaine-specific corrinoid protein]:tetrahydrofolate N-methyltransferase
Also called: mtgA (gene name); DSY3157 (locus name)

[Reaction]
  a [methyl-Co(III) glycine betaine-specific corrinoid protein] + tetrahydrofolate = a [Co(I) glycine betaine-specific corrinoid protein] + 5-methyltetrahydrofolate

[Reactions in KEGG]
  5-Methyltetrahydrofolate + Co(I) corrinoid protein + H+ <=> Methyl-Co(III) corrinoid protein + Tetrahydrofolate (R02289)

[Substrates]
  [methyl-Co(III) glycine betaine-specific corrinoid protein]; tetrahydrofolate

[Products]
  [Co(I) glycine betaine-specific corrinoid protein]; 5-methyltetrahydrofolate

[Pathways]
  One carbon pool by folate (map00670)
  Carbon fixation pathways in prokaryotes (map00720)
  Metabolic pathways (map01100)

[Comment]
  This enzyme, characterized from the anaerobic bacterium Desulfitobacterium hafniense Y51, catalyses a similar reaction to that of EC 2.1.1.258, 5-methyltetrahydrofolate---corrinoid/iron-sulfur protein Co-methyltransferase, but in the opposite direction, transferring a methyl group from a methylated corrinoid protein to tetrahydrofolate. The corrinoid protein is specifically methylated by EC 2.1.1.376, glycine betaine---corrinoid protein Co-methyltransferase.

[Orthologs]
  [methyl-Co(III) glycine betaine-specific corrinoid protein]---tetrahydrofolate methyltransferase (mtgA, K25221)

[History]
  EC 2.1.1.378 created 2021

[References]
  Ticak T et al. A nonpyrrolysine member of the widely distributed trimethylamine methyltransferase family is a glycine betaine methyltransferase. Proc Natl Acad Sci U S A 111:E4668-76 (2014) PMID:25313086
